whiB5 regulon
Mycobacterium tuberculosis H37Rv, CoryneRegNet 7

Regulator gene: Rv0022c, transcriptional regulator WhiB5

Activated targets (15):
- Rv0029, hypothetical protein: experimental (Minch et al. 2015), PMID 25581030
Operon starting at Rv0029
  - Rv0030, hypothetical protein: experimental (Minch et al. 2015), PMID 25581030
Operon starting at Rv0069c
  - glyA2 (Rv0070c), serine hydroxymethyltransferase: experimental (Minch et al. 2015), PMID 25581030
- Rv0309, hypothetical protein: site ATGCACAGCGCACCATGGCTTTAGC, experimental (Minch et al. 2015), PMID 25581030
- Rv2077A, hypothetical protein: site CGTGATGCTGAAACTCGT, experimental (Minch et al. 2015), PMID 25581030
- Rv2078, hypothetical protein: site CGTGATGCTGAAACTCGT, experimental (Minch et al. 2015), PMID 25581030
- Rv2409c, hypothetical protein: site TTGGCGCTGCAGTACTTT, experimental (Minch et al. 2015), PMID 25581030
- Rv2631, RNA-splicing ligase RtcB: experimental (Minch et al. 2015), PMID 25581030
- Rv2798c, hypothetical protein: site CGTTGAGCGCCATCGCC, experimental (Minch et al. 2015), PMID 25581030
- Rv2799, membrane protein: site CGTTGAGCGCCATCGCC and CGTTGAGCGCCATCGCC, experimental (Minch et al. 2015), PMID 25581030
Operon starting at Rv2819c
  - Rv2824c, CRISPR-associated endoribonuclease Cas6: site TCCGTAGCGCTTCAACGC, experimental (Minch et al. 2015), PMID 25581030
- eccB4 (Rv3450c), ESX-4 secretion system protein EccB4: site CCGTTGGGCAGCATCAGCTTTG, experimental (Minch et al. 2015), PMID 25581030
Operon starting at Rv3445c
  - cut3 (Rv3451), cutinase: experimental (Minch et al. 2015), PMID 25581030
- Rv3468c, dTDP-glucose 4,6-dehydratase: site CGCTGCAACG, experimental (Minch et al. 2015), PMID 25581030
- Rv3492c, Mce associated protein: site AATTCTCGGCGCTGGA, experimental (Minch et al. 2015), PMID 25581030

Repressed targets (1):
- ctpD (Rv1469), cobalt/nickel-exporting P-type ATPase: site CGTGGCGCTGCTGC, experimental (Minch et al. 2015), PMID 25581030
